SynGO synapse annotation of Gabrd
Organism: Rattus norvegicus
Type: Gene Ontology causal activity model
Rationale: Fig.5: "Electron microscopy confirmed that δ subunits also occur non-synaptically along the plasma membrane of dendritic shafts and spines as well as intracellularly (Fig. 5)". Experimental description: "Female rats were purchased as ..."
Gene products: Gabrd

Annotated activities:
1. activity of Gabrd [PMID 22213233]
   occurs in: postsynaptic membrane (part of glutamatergic synapse (part of hippocampal formation)) [PMID 22213233]